Cardiac mitochondrion model: genome-scale metabolic model of Homo sapiens
cardiac_mit_glcuptake_atpmax

The model has 220 reactions, 230 metabolites and 0 genes. Metabolites by compartment: mitochondrion 120, cytosol 87, extracellular space 23.
The model file names no subsystems; reactions are grouped by the subsystem or pathway that their identifiers have in BiGG, VMH, KEGG or MetaCyc, so a group may be only a fragment of its pathway.

Subsystems (reactions, genes):
- Reactions with no subsystem: 34, 0
- Transport, Mitochondrial: 25, 0
- Transport: 21, 0
- Carnitine shuttle: 15, 0
- Exchange and demand reactions: 14, 0
- Exchange/demand reaction: 14, 0
- Glycolysis / Gluconeogenesis: 14, 0
- Transport, extracellular: 13, 0
- Citric Acid Cycle: 10, 0
- Cofactor and Prosthetic Group Biosynthesis: 7, 0
- Urea cycle/amino group metabolism: 5, 0
- Heme Biosynthesis: 4, 0
- Fatty acid oxidation: 4, 0
- Nucleotide Salvage Pathway: 3, 0
- Oxidative Phosphorylation: 3, 0
- Fatty acid synthesis: 3, 0
- Valine, leucine, and isoleucine metabolism: 3, 0
- Glycine, serine and threonine metabolism: 2, 0
- Arginine and proline metabolism: 2, 0
- Alanine and Aspartate Metabolism: 2, 0
- ROS Detoxification: 2, 0
- Glycerophospholipid metabolism: 2, 0
- Pyrimidine metabolism: 2, 0
- Glutamate metabolism: 2, 0
- Glutathione metabolism: 2, 0
- Cholesterol metabolism: 2, 0
- Pyruvate metabolism: 2, 0
- Tryptophan metabolism: 1, 0
- Purine metabolism: 1, 0
- Nucleotides: 1, 0
- Glycerolipid metabolism: 1, 0
- Pentose phosphate pathway: 1, 0
- Anaplerotic Reactions: 1, 0
- NAD Metabolism: 1, 0
- Folate Metabolism: 1, 0